An enzyme

Reaction
- (+)-copalyl diphosphate = abieta-8(14),12-diene + diphosphate

Reactions in KEGG
- Copalyl diphosphate <=> Palustradiene + Diphosphate (R06304)
- Copalyl diphosphate <=> Levopimaradiene + Diphosphate (R06302)

Substrates
- (+)-copalyl diphosphate

Products
- abieta-8(14),12-diene; diphosphate

Pathways
- Diterpenoid biosynthesis (map00904)
- Biosynthesis of secondary metabolites (map01110)

The enzyme described above: levopimaradiene synthase
EC 4.2.3.32
Class: Lyases > Carbon-oxygen lyases > Acting on phosphates
Systematic name: (+)-copalyl-diphosphate diphosphate-lyase [abieta-8(14),12-diene-forming]
Also called: PtTPS-LAS; LPS; copalyl-diphosphate diphosphate-lyase [abieta-8(14),12-diene-forming]

Comment
- In Ginkgo, the enzyme catalyses the initial cyclization step in the biosynthesis of ginkgolides, a structurally unique family of diterpenoids that are highly specific platelet-activating-factor receptor antagonists [1]. Levopimaradiene is widely distributed in higher plants. In some species the enzyme also forms abietadiene, palustradiene, and neoabietadiene [2].

Orthologs
- levopimaradiene/copalyl diphosphate synthase (TPS-LAS, LPS, K14041)
- levopimaradiene/neoabietadiene/copalyl diphosphate synthase (LPS, K19571)

History
- EC 4.2.3.32 created 2008, modified 2012

References
- Schepmann HG et al. Cloning and characterization of Ginkgo biloba levopimaradiene synthase which catalyzes the first committed step in ginkgolide biosynthesis. Arch Biochem Biophys 392:263-9 (2001) PMID:11488601
- Ro DK and Bohlmann J. Diterpene resin acid biosynthesis in loblolly pine (Pinus taeda): functional characterization of abietadiene/levopimaradiene synthase (PtTPS-LAS) cDNA and subcellular targeting of PtTPS-LAS and abietadienol/abietadienal oxidase (PtAO, CYP720B1). Phytochemistry 67:1572-8 (2006) PMID:16497345
